MNXR148983: Aldo-keto reductase family 1, member C4 (chlordecone reductase; 3-alpha hydroxysteroid dehydrogenase, type I; dihydrodiol dehydrogenase 4)

Reaction: NADH + H(+) + 7alpha-hydroxy-5beta-cholestan-3-one = 5beta-cholestane-3alpha,7alpha-diol + NAD(+)
Mass and charge balanced.
EC numbers: 1.1.1.213 (3alpha-hydroxysteroid dehydrogenase (Re-specific)); 1.1.1.50 (3alpha-hydroxysteroid 3-dehydrogenase (Si-specific))

The same reaction in each source database:
- BiGG AKR1C41 (Aldo-keto reductase family 1, member C4 (chlordecone reductase; 3-alpha hydroxysteroid dehydrogenase, type I; dihydrodiol dehydrogenase 4)): Nicotinamide adenine dinucleotide + 3alpha,7alpha-Dihydroxy-5beta-cholestane = H+ + Nicotinamide adenine dinucleotide - reduced + 7alpha-Hydroxy-5beta-cholestan-3-one
- KEGG R04818 (3alpha,7alpha-dihydroxy-5beta-cholestane:NAD+ oxidoreductase (B-specific)): 3alpha,7alpha-Dihydroxy-5beta-cholestane + NAD+ <=> 7alpha-Hydroxy-5beta-cholestan-3-one + NADH + H+
- SABIO-RK 4466: NAD+ + 3alpha,7alpha-Dihydroxy-5beta-cholestane = NADH + H+ + 7alpha-Hydroxy-5beta-cholestan-3-one
- ModelSEED rxn03292 (3alpha,7alpha-Dihydroxy-5beta-cholestane:NAD+ oxidoreductase (B-specific); (B-specific); 3alpha,7alpha-Dihydroxy-5beta-cholestane:NAD+ oxidoreductase; R04818): NAD + 5beta-Cholestane-3alpha,7alpha-diol = NADH + H+ + 7alpha-Hydroxy-5beta-cholestan-3-one
- VMH AKR1C41: h + Nicotinamide adenine dinucleotide - reduced + 7alpha-hydroxy-5beta-cholestan-3-one => Nicotinamide adenine dinucleotide + 5beta-cholestane-3alpha,7alpha-diol
